MNXR170631: fatty acid photodecarboxylase

Reaction: hexadecanoate (MNXM108) + hnu (MNXM517) = CO2 (MNXM13) + pentadecane (MNXM725163)
Not balanced or not checked.
EC numbers: 4.1.1.106 (fatty acid photodecarboxylase)

The same reaction in each source database:
- MetaCyc RXN-19211: palmitate + hν + H+ => pentadecane + CO2
- Rhea 56060: hnu + hexadecanoate + H(+) = pentadecane + CO2
